PRKAA1 (protein kinase AMP-activated catalytic subunit alpha 1)
Bos taurus, PhosphoSitePlus kinase-substrate dataset

Notation: residue and position, then seven residues on each side, with modifiable residues in lower case

Substrates (2):
- CYCS (cytochrome c, somatic): T29 EkGGkHktGPNLHGL in Cytochrom_C (in vitro, human kinase)
- NOS3 (nitric oxide synthase 3): S1179 TSRIRtQsFsLQERH (in vivo, human kinase)
